Organism: Homo sapiens
Source: CORUM
Cell line: Sf9 cells
Purification: coimmunoprecipitation
Reference: PMID 25733868

Subunits (3):
- GNG8 (G protein subunit gamma 8): Guanine nucleotide-binding protein G(I)/G(S)/G(O) subunit gamma-8
- GNAI1 (G protein subunit alpha i1): Guanine nucleotide-binding protein G(i) subunit alpha-1
- GNB3 (G protein subunit beta 3): Guanine nucleotide-binding protein G(I)/G(S)/G(T) subunit beta-3

Complex: Heterotrimeric G protein complex (GNAI1, GNB3, GNG8)
Synonyms: GNAI1-GNB3-GNG8 complex; G protein alpha-beta-gamma trimer; G-protein alphai1-beta3-gamma8 complex
Functions: heterotrimeric G-protein complex; signal transduction; regulation of G protein-coupled receptor signaling pathway
